EC 3.2.1.8: endo-1,4-beta-xylanase (BRENDA) (part 7 of 24)
Reaction: (Xylbeta(1-4))n + H2O = (Xylbeta(1-4))n-m + (Xylbeta(1-4))m

Ninawe, S.; Kapoor, M.; Kuhad, R.C. Purification and characterization of extracellular xylanase from Streptomyces cyaneus SN32 (2008), Biores. Technol., 99, 1252-1258.
Organisms: Streptomyces cyaneus, Streptomyces cyaneus SN32
Substrates and products: birch wood xylan + H2O -> D-xylose + ? [Streptomyces cyaneus, Streptomyces cyaneus SN32]
Specific activity: 893.6 µmol/min/mg (after 2.25fold purification, at 60°C, in 0.2 M glycine-NaOH buffer, pH 9.0) [Streptomyces cyaneus]
Molecular weight: 20500 Da (SDS-PAGE) [Streptomyces cyaneus]
pH optimum: 6 [Streptomyces cyaneus]
Temperature optimum: 60-65 °C [Streptomyces cyaneus]
pI: 8.5 (isoelectric focusing) [Streptomyces cyaneus]
pH stability: 4-9.5 (at 60°C for 1 h, retaining 80% of its activity) [Streptomyces cyaneus]; 5-8 (retains more than 60% of its activity) [Streptomyces cyaneus]
Thermal stability: 50-65 °C (the half-lives of xylanase at 50°C and 65°C are approximately 200 and 50 min, respectively) [Streptomyces cyaneus]
Storage: 4°C, 50 mM Tris-HCl buffer (pH 7.5), more than 20 weeks, no loss of activity [Streptomyces cyaneus]
Purification: ammonium sulfate precipitation and DEAE-Sepharose column chromatography [Streptomyces cyaneus]
Application: paper production (use in the pulp and paper industry for bleaching purposes) [Streptomyces cyaneus]
Names used: xylanase [Streptomyces cyaneus]

Berrin, J.G.; Juge, N. Factors affecting xylanase functionality in the degradation of arabinoxylans (2008), Biotechnol. Lett., 30, 1139-150.
Organisms: Acetivibrio thermocellus, Aspergillus nidulans, Aspergillus niger, Bacillus sp. (in: Bacteria), Cellulomonas fimi, Cellvibrio japonicus, Neocallimastix patriciarum, Paenibacillus polymyxa, Rhodothermus marinus, Streptomyces lividans, Streptomyces olivaceoviridis, Talaromyces funiculosus, Thermoclostridium stercorarium, Thermotoga maritima, Trichoderma viride
Protein: xynU (O52780) [Acetivibrio thermocellus]; xlnC (Q00177) (precursor; formerly Aspergillus nidulans) [Aspergillus nidulans]; xynA (P55329) (precursor) [Aspergillus niger]; xynD (P54865) (bifunctional xylanase/deacetylase precursor) [Cellulomonas fimi]; xyn10C (Q59675) [Cellvibrio japonicus]; XYNA (P29127) (precursor) [Neocallimastix patriciarum]; xynD (P45796) (endo-1,4-beta-xylanase D precursor) [Paenibacillus polymyxa]; P96988 (fragment; formerly Rhodothermus obamensis) [Rhodothermus marinus]; xlnA (P26514) [Streptomyces lividans]; Q7SI98 [Streptomyces olivaceoviridis]; xynC (Q9HFH0) (precursor) [Talaromyces funiculosus]; xynA (Q8GJ44) (endo-1,4-beta-xylanase A precursor) [Thermoclostridium stercorarium]; xynA (Q60037) (endo-1,4-beta-xylanase A precursor) [Thermotoga maritima]; EIX (Q9UVF9) (precursor) [Trichoderma viride]
Substrates and products: 1,4-beta-D-xylan + H2O -> ? [Bacillus sp. (in: Bacteria), Cellvibrio japonicus, Cellulomonas fimi, Rhodothermus marinus, Acetivibrio thermocellus, Thermoclostridium stercorarium, Thermotoga maritima, Streptomyces olivaceoviridis, Streptomyces lividans, Paenibacillus polymyxa, Aspergillus nidulans, Aspergillus niger, Neocallimastix patriciarum, Talaromyces funiculosus, Trichoderma viride]
Inhibitors (-): TLXI [Aspergillus niger, Talaromyces funiculosus, Trichoderma viride]; Triticum aestivum xylanase inhibitor-I [Aspergillus niger, Talaromyces funiculosus, Trichoderma viride]; xylanase inhibitor protein-I [Aspergillus nidulans, Aspergillus niger, Talaromyces funiculosus, Trichoderma viride]
Names used: endo-(1,4)-beta-xylanase [Bacillus sp. (in: Bacteria), Cellvibrio japonicus, Cellulomonas fimi, Rhodothermus marinus, Acetivibrio thermocellus, Thermoclostridium stercorarium, Thermotoga maritima, Streptomyces olivaceoviridis, Streptomyces lividans, Paenibacillus polymyxa, Aspergillus nidulans, Aspergillus niger, Neocallimastix patriciarum, Talaromyces funiculosus, Trichoderma viride]; xylanase [Aspergillus niger, Neocallimastix patriciarum, Talaromyces funiculosus, Trichoderma viride]; xylanase 10A [Cellvibrio japonicus, Rhodothermus marinus, Thermotoga maritima, Streptomyces olivaceoviridis, Streptomyces lividans]; xylanase 10B [Cellvibrio japonicus]; xylanase 11A [Cellulomonas fimi, Acetivibrio thermocellus, Thermoclostridium stercorarium]; xylanase 11J [Bacillus sp. (in: Bacteria)]; xylanase 43A [Paenibacillus polymyxa]; xylanase C [Aspergillus nidulans]; XynC [Talaromyces funiculosus]

Maslen, S.L.; Goubet, F.; Adam, A.; Dupree, P.; Stephens, E. Structure elucidation of arabinoxylan isomers by normal phase HPLC-MALDI-TOF/TOF-MS/MS (2007), Carbohydr. Res., 342, 724-735.
Organisms: Cellvibrio japonicus, Neocallimastix patriciarum
Substrates and products: arabinoxylan + H2O -> ? (GH 10 enzyme produces smaller oligosaccharides than GH 11. GH 10 xylanase hydrolyses arabinoxylan to give oligomers with substituted xylopyranose at the non-reducing end) [Cellvibrio japonicus]; arabinoxylan + H2O -> ? (GH 10 enzyme produces smaller oligosaccharides than GH 11. GH 11 produces oligosaccharides with unsubstituted xylopyranose at the reducing- and non-reducing ends) [Neocallimastix patriciarum]
Names used: endo-beta-(1'4)-xylanase [Cellvibrio japonicus, Neocallimastix patriciarum]; endoxylanase [Cellvibrio japonicus, Neocallimastix patriciarum]; GH 10 xylanase [Cellvibrio japonicus]; GH 11 xylanase [Neocallimastix patriciarum]; xylanase Xyl10A [Cellvibrio japonicus]; xylanase Xyl11A [Neocallimastix patriciarum]

Mamo, G.; Hatti-Kaul, R.; Mattiasson, B. A thermostable alkaline active endo-beta-1-4-xylanase from Bacillus halodurans S7: Purification and characterization (2006), Enzyme Microb. Technol., 39, 1492-1498.
Organisms: Halalkalibacterium halodurans, Halalkalibacterium halodurans S7
Substrates and products: beechwood xylan + H2O -> ? (95% activity compared to birchwood xylan) [Halalkalibacterium halodurans, Halalkalibacterium halodurans S7]; birchwood xylan + H2O -> ? (100% activity) [Halalkalibacterium halodurans, Halalkalibacterium halodurans S7]; no detectable activity with carboxymethyl cellulose, avicel, laminarin, p-nitrophenyl-beta-galactopyranoside, p-nitrophenyl-alpha-glucopyranoside, p-nitrophenyl-beta-xylopyranoside, p-nitrophenyl-alpha-L-arabinofuranoside, p-nitrophenyl-acetate or p-nitrophenyl-alpha-D-xylopyranoside [Halalkalibacterium halodurans, Halalkalibacterium halodurans S7]; oat spelt xylan + H2O -> ? (85% activity compared to birchwood xylan) [Halalkalibacterium halodurans, Halalkalibacterium halodurans S7]
Metals and ions: Ca2+ (3% increase of activity at 1 mM) [Halalkalibacterium halodurans]; Co2+ (19% increase of activity at 1 mM) [Halalkalibacterium halodurans]; Cu2+ (7% increase of activity at 1 mM) [Halalkalibacterium halodurans]; Fe2+ (10% increase of activity at 1 mM) [Halalkalibacterium halodurans]; K+ (3% increase of activity at 5 mM) [Halalkalibacterium halodurans]; Mg2+ (4% increase of activity at 1 mM) [Halalkalibacterium halodurans]; Ni2+ (22% increase of activity at 5 mM) [Halalkalibacterium halodurans]; Ru2+ (5% increase of activity at 5 mM) [Halalkalibacterium halodurans]; Sn2+ (25% increase of activity at 5 mM) [Halalkalibacterium halodurans]
Activators (+): EDTA (9% increase of activity at 1 mM) [Halalkalibacterium halodurans]
Inhibitors (-): Ca2+ (81% residual activity at 5 mM) [Halalkalibacterium halodurans]; Co2+ (63% residual activity at 5 mM) [Halalkalibacterium halodurans]; Cu2+ (13% residual activity at 5 mM) [Halalkalibacterium halodurans]; dithiothreitol (90% residual activity at 5 mM) [Halalkalibacterium halodurans]; EDTA (61% residual activity at 5 mM) [Halalkalibacterium halodurans]; Hg2+ (75% residual activity at 5 mM) [Halalkalibacterium halodurans]; Mg2+ (90% residual activity at 5 mM) [Halalkalibacterium halodurans]; Mn2+ (3% residual activity at 5 mM) [Halalkalibacterium halodurans]; not inhibited by Fe2+, Sn2+, Ni2+, and Na+ [Halalkalibacterium halodurans]; Ru2+ (95% residual activity at 1 mM) [Halalkalibacterium halodurans]
Specific activity: 8.9 µmol/min/mg (culture supernatant) [Halalkalibacterium halodurans]; 342 µmol/min/mg (after purification) [Halalkalibacterium halodurans]
Molecular weight: 43000 Da (SDS-PAGE) [Halalkalibacterium halodurans]
pH optimum: 9-9.5 (at 70°C) [Halalkalibacterium halodurans]
Temperature optimum: 70 °C (at pH 10) [Halalkalibacterium halodurans]; 75 °C (at pH 9) [Halalkalibacterium halodurans]
pI: 4.5 (isoelectric focusing) [Halalkalibacterium halodurans]
pH stability: 5.5-10.5 (fully stable from pH 5.5 to 10.5 after 12 h of incubation at 50°C) [Halalkalibacterium halodurans]; 9 (the enzyme shows good thermal stability when incubated at 65°C in pH 9 buffer) [Halalkalibacterium halodurans]; 10 (no detectable activity after 1 h at pH 10 at 65°C) [Halalkalibacterium halodurans]
Purification: DEAE Sepharose Fast Flow column chromatography and Sephadex G-75 gel filtration [Halalkalibacterium halodurans]
Names used: xylanase [Halalkalibacterium halodurans]

Ruanglek, V.; Sriprang, R.; Ratanaphan, N.; Tirawongsaroj, P.; Chantasigh, D.; Tanapongpipat, S.; Pootanakit, K.; Eurwilaichitr, L. Cloning, expression, characterization, and high cell-density production of recombinant endo-1,4-beta-xylanase from Aspergillus niger in Pichia pastoris (2007), Enzyme Microb. Technol., 41, 19-25.
Organisms: Aspergillus niger, Aspergillus niger BCC14405
Substrates and products: birchwood xylan + H2O -> ? [Aspergillus niger, Aspergillus niger BCC14405]
Molecular weight: 21000 Da (SDS-PAGE) [Aspergillus niger]
pH optimum: 5 [Aspergillus niger]
pH range: 3.6-6.5 (more than 50% maximal activity) [Aspergillus niger]
Temperature optimum: 55 °C [Aspergillus niger]
Cloning: expressed in Pichia pastoris strain KM71 [Aspergillus niger]
Names used: xylanase [Aspergillus niger]

Cannio, R.; Di Prizito, N.; Rossi, M.; Morana, A. A xylan-degrading strain of Sulfolobus solfataricus: isolation and characterization of the xylanase activity (2004), Extremophiles, 8, 117-124.
Organisms: Saccharolobus solfataricus, Saccharolobus solfataricus MT-4 / DSM 5833
Substrates and products: avicel + H2O -> ? (weak reaction) [Saccharolobus solfataricus, Saccharolobus solfataricus MT-4 / DSM 5833]; beechwood xylan + H2O -> ? (100% activity) [Saccharolobus solfataricus, Saccharolobus solfataricus MT-4 / DSM 5833]; birchwood xylan + H2O -> ? (67% activity compared to beechwood xylan) [Saccharolobus solfataricus, Saccharolobus solfataricus MT-4 / DSM 5833]; oat spelt xylan + H2O -> ? (87% activity compared to beechwood xylan; product: xylooligosaccharides are the enzymatic products of xylan hydrolysis, the smallest degradation product is xylobiose) [Saccharolobus solfataricus, Saccharolobus solfataricus MT-4 / DSM 5833]
Specific activity: 1.1 µmol/min/mg (crude extract, using oat spelt xylan as a substrate, at pH 7.0, at 80°C) [Saccharolobus solfataricus]; 11.4 µmol/min/mg (after 10.4fold purification, using oat spelt xylan as a substrate, at pH 7.0, at 80°C) [Saccharolobus solfataricus]
Localisation: membrane [Saccharolobus solfataricus]
Subunits: monomer (1 * 58800, gel filtration) [Saccharolobus solfataricus]
Molecular weight: 55500 Da (SDS-PAGE) [Saccharolobus solfataricus]; 58800 Da (gel filtration) [Saccharolobus solfataricus]
pH optimum: 7 (at 80°C) [Saccharolobus solfataricus]
Temperature optimum: 90 °C [Saccharolobus solfataricus]
Temperature range: 60-100 °C [Saccharolobus solfataricus]
pH stability: 4 (shows 46% maximal activity at pH 4.0) [Saccharolobus solfataricus]; 8 (retains 63% activity at pH 8.0) [Saccharolobus solfataricus]; 9 (retains 40% activity at pH 9.0) [Saccharolobus solfataricus]
Thermal stability: 90 °C (50% maximal activity is measured after 85 min at 90°C, 23% residual activity after 3 h at 90°C) [Saccharolobus solfataricus]; 100 °C (half-life of 47 min at 100°C) [Saccharolobus solfataricus]
Purification: Superdex 200 HR 10/30 gel filtration and Mono Q HR 5/5 column chromatography [Saccharolobus solfataricus]
Names used: endoxylanase [Saccharolobus solfataricus]

Jaenis, J.; Rouvinen, J.; Vainiotalo, P.; Turunen, O.; Shnyrov, V.L. Irreversible thermal denaturation of Trichoderma reesei endo-1,4-beta-xylanase II and its three disulfide mutants characterized by differential scanning calorimetry (2008), Int. J. Biol. Macromol., 42, 75-80.
Organisms: Trichoderma reesei
Molecular weight: 21000 Da (SDS-PAGE)
pH optimum: 5-6
pH range: 4.8-6.4 (approximately 90% of the maximal (relative) activity is gained in the pH range 4.8-6.4 at 50°C in citrate/phosphate buffer)
Temperature optimum: 55-62 °C
pI: 9 (isoelectric focusing)
Thermal stability: 60-65 °C (marginally stable at temperatures above 60°C, with half-life of about 0.5 min at 65°C)
Names used: endo-1,4-beta-xylanase II; TRX II

Dornez, E.; Gebruers, K.; Wiame, S.; Delcour, J.A.; Courtin, C.M. Insight into the distribution of arabinoxylans, endoxylanases, and endoxylanase inhibitors in industrial wheat roller mill streams (2006), J. Agric. Food Chem., 54, 8521-8529.
Organisms: Bacillus subtilis, Talaromyces purpureogenus, Triticum aestivum
Protein: xynA (P18429) [Bacillus subtilis]; XynA (Q9P8J1) [Talaromyces purpureogenus]; 50% Belgian, 35% German, and 15% French wheat varieties [Triticum aestivum]
Substrates and products: arabinoxylan + H2O -> ? [Triticum aestivum, Bacillus subtilis, Talaromyces purpureogenus]
Activators (+): endoxylanase activity is positively correlated with ash and negatively correlated with starch content [Bacillus subtilis, Talaromyces purpureogenus]; endoxylanase activity level varies enormously between different flour fractions and is strongly positively correlated with ash and negatively correlated with starch content [Triticum aestivum]
Inhibitors (-): Triticum aestivum xylanase inhibitor (inhibits only microbial endoxylanases) [Bacillus subtilis]; xylanase inhibiting protein (inhibits only fungal endoxylanases) [Talaromyces purpureogenus]
Source tissue: germ [Triticum aestivum]; kernel (largest part of the endoxylanases is located in the outer wheat kernel layers) [Triticum aestivum]; flour [Triticum aestivum]; wheat-kernel, most wheat-kernel-associated endoxylanases are from microbial origin [Bacillus subtilis, Talaromyces purpureogenus]; seed coat (bran fractions are significantly richer in endoxylanase activity levels than germ and and, even more so, than flour fractions) [Triticum aestivum]
Application: food industry (high levels of endoxylanase activity in wheat flour should be avoided as they can cause uncontrolled degradation of arabinoxylan during bread dough processing, glutenstarch separation, or refrigerated dough storage) [Triticum aestivum, Bacillus subtilis, Talaromyces purpureogenus]
Names used: endoxylanase [Triticum aestivum]; GHF 10 endoxylanase [Talaromyces purpureogenus]; GHF 11 endoxylanase [Bacillus subtilis]

Verwimp, T.; Van Craeyveld, V.; Courtin, C.M.; Delcour, J.A. Variability in the structure of rye flour alkali-extractable arabinoxylans (2007), J. Agric. Food Chem., 55, 1985-1992.
Organisms: Aspergillus aculeatus, Bacillus subtilis
Substrates and products: arabinoxylan + H2O -> ? (the GHF 10 endoxylanase has a lower substrate specificity as compared to GHF 11 endoxylanases) [Aspergillus aculeatus]; arabinoxylan + H2O -> ? (the GHF 11 endoxylanase has a higher substrate specificity as compared to GHF 10 endoxylanases) [Bacillus subtilis]
Names used: endoxylanase [Bacillus subtilis, Aspergillus aculeatus]; GHF 10 endoxylanase [Aspergillus aculeatus]; GHF 11 endoxylanase [Bacillus subtilis]

Dornez, E.; Gebruers, K.; Cuyvers, S.; Delcour, J.A.; Courtin, C.M. Impact of wheat flour-associated endoxylanases on arabinoxylan in dough after mixing and resting (2007), J. Agric. Food Chem., 55, 7149-7155.
Organisms: Triticum aestivum
Substrates and products: arabinoxylan + H2O -> ?
Activators (+): endoxylanase activity is positively correlated with ash and negatively correlated with starch content, thus endoxylanase activity in flour is strongly influenced by the level of bran contamination. There is little if any endoxylanase activity during dough mixing
Source tissue: flour
Application: food industry (wheat flour-associated endoxylanases are not active during dough mixing but exert their main effect during the fermentation phase of bread making. Wheat flour-associated endoxylanases can alter part of the arabinoxylan in dough, thereby changing their functionality in bread making and potentially affecting dough and end product properties)
Names used: endoxylanase

Dornez, E.; Cuyvers, S.; Gebruers, K.; Delcour, J.A.; Courtin, C.M. Contribution of wheat endogenous and wheat kernel associated microbial endoxylanases to changes in the arabinoxylan population during breadmaking (2008), J. Agric. Food Chem., 56, 2246-2253.
Organisms: Bacillus subtilis, Talaromyces purpureogenus, Triticum aestivum
Protein: xynA (P18429) [Bacillus subtilis]; XynA (Q9P8J1) [Talaromyces purpureogenus]; two wheat varieties, Legat and Astuce; varieties Legat and Astuce, additionally microbial washed off activity of endoxylanase is investigated [Triticum aestivum]
Substrates and products: arabinoxylan + H2O -> ? [Triticum aestivum, Bacillus subtilis, Talaromyces purpureogenus]; arabinoxylan + H2O -> ? (azurine-cross-linked arabinoxylan) [Triticum aestivum]
Inhibitors (-): wheat kernels contain endogenous endoxylanase inhibitors that interfere with enzyme activity and differ between the wheat varieties [Triticum aestivum]; Triticum aestivum xylanase inhibitor (inhibits only microbial endoxylanases. Microbial enzymes present in wheat flour are hardly active due to rapid inhibition by enzyme inhibitors present in wheat flour) [Bacillus subtilis]; xylanase inhibiting protein (inhibits only fungal endoxylanases. Microbial enzymes present in wheat flour are hardly active due to rapid inhibition by enzyme inhibitors present in wheat flour) [Talaromyces purpureogenus]
Specific activity: only relative enzyme activities are measured: microbial endoxylanase activity is higher than endogenous enzyme activity, higher total endoxylanase activity in variety Legat than Astuce, significant lower enzyme activity in bread from washed kernels in Astuce variety not in Legat wheat [Triticum aestivum]
Source tissue: kernel [Triticum aestivum]; kernel (wheat kernel associated endoxylanases consist of a minority of endogenous endoxylanases) [Triticum aestivum]; flour, higher endogenous endoxylanase activity in Legat than in Astuce wheat flour [Triticum aestivum]; wheat kernel associated endoxylanases consist of a majority of microbial endoxylanases. Higher microbial endoxylanase activity in Legat than in Astuce wheat flour [Bacillus subtilis, Talaromyces purpureogenus]
Stability: freeze drying and concentration of washing liquid from kernels does not change endoxylanase activity [Triticum aestivum]
Purification: shaking of wheat kernels with acetate buffer (25 mM, pH 5.0, 0.02% sodium azide) for 17 h, liquid phase dialyzed against 10 mM sodium acetate buffer, pH 5.0 at 7°C for 24 h, dialysate concentrated by freeze-drying and resuspension in water [Triticum aestivum]
Application: food industry (changes in arabinoxylan during the breadmaking process are to a large extent caused by endogenous endoxylanases, whereas the contribution of microbial endoxylanases to these changes are very low. Endogenous endoxylanases affect the arabinoxylan population only during the fermentation phase and not during the mixing phase of breadmaking. Endoxylanases can, on the one hand, positively affect bread volume by solubilization of water unextractable arabinoxylan, but they can, on the other hand, also lead to unwanted stickiness) [Triticum aestivum]; food industry (contribution of microbial endoxylanases to changes in arabinoxylan during the breadmaking process are very low. Microbial endoxylanases end up in flour as contaminant and affect its functional properties) [Bacillus subtilis, Talaromyces purpureogenus]; food industry (endogenous endoxylanase activity during fermentation and storing can have negative effects on dough, the enzyme effect depends on the wheat variety's enzyme content and inhibitor content) [Triticum aestivum]
Names used: endoxylanase [Triticum aestivum, Bacillus subtilis, Talaromyces purpureogenus]; GHF 10 endoxylanase [Talaromyces purpureogenus]; GHF 11 endoxylanase [Bacillus subtilis]; glycoside hydrolase family 11 endoxylanase [Bacillus subtilis]

Liebl, W.; Winterhalter, C.; Baumeister, W.; Armbrecht, M.; Valdez, M. Xylanase attachment to the cell wall of the hyperthermophilic bacterium Thermotoga maritima (2008), J. Bacteriol., 190, 1350-1358.
Organisms: Thermotoga maritima, Thermotoga maritima MSB8 / DSM 3109 / ATCC 43589
Substrates and products: oat spelt xylan + H2O -> ? [Thermotoga maritima, Thermotoga maritima MSB8 / DSM 3109 / ATCC 43589]
Localisation: membrane (most XynA remains cell associated in the outer membrane) [Thermotoga maritima]; periplasm (XynB is detected in the periplasmic fraction and in the culture supernatant) [Thermotoga maritima]
Molecular weight: 40000 Da (XynB, SDS-PAGE) [Thermotoga maritima]; 120000 Da (XynA, SDS-PAGE) [Thermotoga maritima]
Cloning: expressed in Escherichia coli [Thermotoga maritima]
Names used: 1,4-beta-D-xylan-xylanohydrolase [Thermotoga maritima]; xylanase [Thermotoga maritima]; XynA (isozyme) [Thermotoga maritima]; XynB (isozyme) [Thermotoga maritima]

Fenel, F.; Zitting, A.; Kantelinen, A. Increased alkali stability in Trichoderma reesei endo-1,4-beta-xylanase II by site directed mutagenesis (2006), J. Biotechnol., 121, 102-107.
Organisms: Trichoderma reesei
Protein: xyn2 (P36217)
Substrates and products: birchwood xylan + H2O -> ?
Variants: F180Q/H144C/N92C (increased resistance towards thermal inactivation at alkaline pH); H144C/N92C (increased resistance towards thermal inactivation at alkaline pH); H22K/F180Q/H144C/N92C (increased resistance towards thermal inactivation at alkaline pH); N97R/F93W/H144K (increased resistance towards thermal inactivation at alkaline pH)
pH optimum: 5-5.5
pI: 9 (isoelectric focusing)
Names used: endo-1,4-beta-xylanase II; Xyn II

Jeong, M.Y.; Kim, S.; Yun, C.W.; Choi, Y.J.; Cho, S.G. Engineering a de novo internal disulfide bridge to improve the thermal stability of xylanase from Bacillus stearothermophilus No. 236 (2007), J. Biotechnol., 127, 300-309.
Organisms: Geobacillus stearothermophilus, Geobacillus stearothermophilus No. 236
Substrates and products: birchwood xylan + H2O -> ? [Geobacillus stearothermophilus, Geobacillus stearothermophilus No. 236]
Specific activity: 35.44 µmol/min/mg (purified mutant enzyme S100C/N150C) [Geobacillus stearothermophilus]; 40.58 µmol/min/mg (purified wild type enzyme) [Geobacillus stearothermophilus]
Variants: S100C/N150C (increased thermostability of about 5°C compared to the wild type enzyme) [Geobacillus stearothermophilus]
pH optimum: 8 [Geobacillus stearothermophilus]
Temperature optimum: 55 °C [Geobacillus stearothermophilus]
Cloning: expressed in Escherichia coli BL21 (DE3) cells [Geobacillus stearothermophilus]
Purification: using Ni-NTA agarose beads [Geobacillus stearothermophilus]
Names used: xylanase [Geobacillus stearothermophilus]; XynA [Geobacillus stearothermophilus]

Stephens, D.E.; Rumbold, K.; Permaul, K.; Prior, B.A.; Singh, S. Directed evolution of the thermostable xylanase from Thermomyces lanuginosus (2007), J. Biotechnol., 127, 348-354.
Organisms: Thermomyces lanuginosus
Protein: strain DSM 5826
Substrates and products: xylan + H2O -> xylobiose + ?
Variants: D72G (decreased activity); L18P/A193S/H201Y (low activity)
Thermal stability: 80 °C (loses 90% activity after 10 min at 80°C)
Cloning: expressed in Escherichia coli SURE cells
Names used: xylanase; XynA

Bourgois, T.M.; Nguyen, D.V.; Sansen, S.; Rombouts, S.; Belien, T.; Fierens, K.; Raedschelders, G.; Rabijns, A.; Courtin, C.M.; Delcour, J.A.; Van Campenhout, S.; Volckaert, G. Targeted molecular engineering of a family 11 endoxylanase to decrease its sensitivity towards Triticum aestivum endoxylanase inhibitor types (2007), J. Biotechnol., 130, 95-105.
Organisms: Aspergillus niger, Bacillus subtilis
Protein: xynA (P18429) [Bacillus subtilis]
Substrates and products: arabinoxylan + H2O -> ? [Aspergillus niger, Bacillus subtilis]; birchwood xylan + H2O -> ? [Aspergillus niger, Bacillus subtilis]
Inhibitors (-): Triticum aestivum endoxylanase inhibitor-I [Bacillus subtilis]; Triticum aestivum endoxylanase inhibitor-II [Bacillus subtilis]; Triticum aestivum xylanase inhibitor-I [Aspergillus niger]; Triticum aestivum xylanase inhibitor-II [Aspergillus niger]
kcat: 0.039 s-1 for birchwood xylan (wild-type) [Bacillus subtilis]; 0.039 s-1 for birchwood xylan (wild type enzyme, at pH 7.0) [Aspergillus niger]; 2 s-1 for birchwood xylan (mutant W9Y/N35D) [Bacillus subtilis]; 8.8 s-1 for birchwood xylan (mutant R112Y) [Bacillus subtilis]; 14.6 s-1 for birchwood xylan (mutant Q127K) [Bacillus subtilis]; 21 s-1 for birchwood xylan (mutant Y174W) [Bacillus subtilis]; 39 s-1 for birchwood xylan (mutant D11F/R122D) [Bacillus subtilis]; 50.7 s-1 for birchwood xylan (mutant N35D) [Bacillus subtilis]; 65.4 s-1 for birchwood xylan (mutant G12W) [Bacillus subtilis]; 71.6 s-1 for birchwood xylan (mutant W9Y/N35D) [Bacillus subtilis]; 88.7 s-1 for birchwood xylan (mutant W9Y) [Bacillus subtilis]; 111.2 s-1 for birchwood xylan (mutant Y174W) [Bacillus subtilis]; 140.1 s-1 for birchwood xylan (wild-type) [Bacillus subtilis]; 140.1 s-1 for birchwood xylan (wild type enzyme, at pH 7.0) [Aspergillus niger]
Specific activity: 91 µmol/min/mg (mutant Q127E) [Bacillus subtilis]; 245 µmol/min/mg (mutant Q127L) [Bacillus subtilis]; 594 µmol/min/mg (mutant R112Y) [Bacillus subtilis]; 619 µmol/min/mg (mutant Q127K) [Bacillus subtilis]; 1655 µmol/min/mg (mutant D11F/R122D) [Bacillus subtilis]; 3707 µmol/min/mg (mutant W9Y) [Bacillus subtilis]; 3722 µmol/min/mg (mutant R112H) [Bacillus subtilis]; 4031 µmol/min/mg (mutant N35D) [Bacillus subtilis]; 4890 µmol/min/mg (mutant G12R) [Bacillus subtilis]; 5072 µmol/min/mg (mutant G12W) [Bacillus subtilis]; 5152 µmol/min/mg (mutant W9Y/N35D) [Bacillus subtilis]; 5234 µmol/min/mg (mutant G12K) [Bacillus subtilis]; 5779 µmol/min/mg (mutant Y174W) [Bacillus subtilis]; 5890 µmol/min/mg (wild-type) [Bacillus subtilis]; 5890 µmol/min/mg (wild type enzyme, at pH 7.0) [Aspergillus niger]
Variants: D11F/R122D (no inhibition by Triticum aestivum xylanase inhibitor-I) [Aspergillus niger]; G12 (no inhibition by Triticum aestivum xylanase inhibitor-I) [Aspergillus niger]; G12K (decreased sensitivity to Triticum aestivum xylanase inhibitor-I) [Aspergillus niger]; G12W (no inhibition by Triticum aestivum xylanase inhibitor-I) [Aspergillus niger]; N35D (increased sensitivity to Triticum aestivum xylanase inhibitor-I) [Aspergillus niger]; Q127E (specific activity is lower than 5% compared to the wild type enzyme) [Aspergillus niger]; Q127K (no inhibition by Triticum aestivum xylanase inhibitor-I) [Aspergillus niger]; Q127L (specific activity is lower than 5% compared to the wild type enzyme) [Aspergillus niger]; R112H (wild type comparable sensitivity to TAXI-I) [Aspergillus niger]; R112Y (no inhibition by Triticum aestivum xylanase inhibitor-I) [Aspergillus niger]; W9Y (mutant enzyme is insensitive for Triticum aestivum xylanase inhibitor-II) [Aspergillus niger]; W9Y/N35D (increased sensitivity to Triticum aestivum xylanase inhibitor-I and insensitive for Triticum aestivum xylanase inhibitor-II) [Aspergillus niger]; Y174W (increased sensitivity to Triticum aestivum xylanase inhibitor-I) [Aspergillus niger]
pH optimum: 7 [Aspergillus niger]; 7 (for most mutants the pH optimum is around 5.5-6.0) [Bacillus subtilis]
Cloning: expressed in Escherichia coli WK6 cells [Aspergillus niger]; expresssed in Escherichia coli WK6 cells [Bacillus subtilis]
Purification: on Ni-NTA column [Bacillus subtilis]
Application: food industry (improvement of cereal-based industrial processing by endoxylanase enzymes insensitive towards inhibitors) [Bacillus subtilis]
Names used: BSXY [Aspergillus niger, Bacillus subtilis]; endoxylanase [Aspergillus niger]; family 11 endoxylanase [Bacillus subtilis]; XynA [Aspergillus niger, Bacillus subtilis]

Tachaapaikoon, C.; Lee, Y.S.; Rantanakhanokchai, K.; Pinitglang, S.; Kyu, K.L.; Rho, M.S.; Lee, S. Purification and characterization of two endoxylanases from an alkaliphilic Bacillus halodurans C-1 (2006), J. Microbiol. Biotechnol., 16, 613-618.
Organisms: Halalkalibacterium halodurans, Halalkalibacterium halodurans C-1
Substrates and products: no activity toward p-nitrophenyl-beta-D-xyloside, p-nitrophenyl-beta-D-glucoside, p-nitrophenyl-alpha-L-arabinofuranoside, p-nitrophenyl-acetate, or carboxymethylcellulose [Halalkalibacterium halodurans, Halalkalibacterium halodurans C-1]; xylan + H2O -> ? (xylan from birchwood, oat spelt, and larchwood; product: a series of xylooligosaccharides larger than xylotriose are released as the major products by Xyl I) [Halalkalibacterium halodurans, Halalkalibacterium halodurans C-1]; xylan + H2O -> xylobiose + xylotriose + ? (xylan from birchwood, oat spelt, and larchwood; product: main products) [Halalkalibacterium halodurans, Halalkalibacterium halodurans C-1]
Specific activity: 2.5 µmol/min/mg (crude enzyme, in 50 mM sodium phosphate buffer, pH 7.0) [Halalkalibacterium halodurans]; 9.4 µmol/min/mg (after 3.8fold purification, in 50 mM sodium phosphate buffer, pH 7.0, at 60°C) [Halalkalibacterium halodurans]; 19.8 µmol/min/mg (after 7.9fold purification, in 50 mM sodium phosphate buffer, pH 7.0, at 70°C) [Halalkalibacterium halodurans]
Molecular weight: 23000 Da (SDS-PAGE, Xyl I) [Halalkalibacterium halodurans]; 47000 Da (SDS-PAGE, Xyl II) [Halalkalibacterium halodurans]
pH optimum: 5-9 [Halalkalibacterium halodurans]; 7 [Halalkalibacterium halodurans]
Temperature optimum: 60 °C [Halalkalibacterium halodurans]; 70 °C [Halalkalibacterium halodurans]
pH stability: 5-10 [Halalkalibacterium halodurans]; 6-9 [Halalkalibacterium halodurans]
Thermal stability: 60-70 °C (stable up to 60°C, retains 30% of original activity after incubation at 70°C) [Halalkalibacterium halodurans]; 70-90 °C (stable up to 70°C, 2% and 16% of the original activity are retained after incubation at 80°C and 90°C, respectively) [Halalkalibacterium halodurans]
Purification: DEAE-Toyopearl 650 M column chromatography, 16/10 DEAE fast-flow column chromatography, and Mono-Q HR 5/5 column chromatography [Halalkalibacterium halodurans]
Names used: endoxylanase [Halalkalibacterium halodurans]; Xyl I [Halalkalibacterium halodurans]; Xyl II [Halalkalibacterium halodurans]; xylanase [Halalkalibacterium halodurans]

Lee, J.W.; Gwak, K.S.; Kim, S.I.; Kim, M.; Choi, D.H.; Choi, I.G. Characterization of xylanase from Lentinus edodes M290 cultured on waste mushroom logs (2007), J. Microbiol. Biotechnol., 17, 1811-1817.
Organisms: Lentinula edodes, Lentinula edodes M290
Substrates and products: xylan + H2O -> ? [Lentinula edodes, Lentinula edodes M290]
Specific activity: 5.45 µmol/min/mg (crude culture, in 50 mM sodium acetate buffer (pH 4.5) at 30°C) [Lentinula edodes]; 90.38 µmol/min/mg (after purification, in 50 mM sodium acetate buffer (pH 4.5) at 30°C) [Lentinula edodes]
Molecular weight: 35000 Da (SDS-PAGE) [Lentinula edodes]
pH optimum: 4 [Lentinula edodes]
Temperature optimum: 50 °C [Lentinula edodes]
Thermal stability: 20-60 °C (more than 50% of the optimal xylanase activity is retained when the temperature is increased from 20 to 60°C after 240 min, at 40°C the xylanase maintains 93% of the optimal activity after a 240 min reaction, the enzyme retains 78.12% and 41.64% of the maximum activity at 50 and 60°C, respectively. at temperatures up to 60°C, xylanase activity decreases sharply with time) [Lentinula edodes]
Purification: Mono Q column chromatography and Superdex 75 gel filtration [Lentinula edodes]
Names used: xylanase [Lentinula edodes]